GO and KEGG pathway interaction with DE lncRNAs and miRNAs via mRNAs in gene-gene interaction network
Transcriptome sequencing of lncRNA, miRNA, mRNA and interaction network constructing in coronary heart disease. Jiangquan Liao, et al. BMC Med Genomics. 2019;12:124. PMC6708182, F5

GO and KEGG pathway interaction with DE lncRNAs and miRNAs via mRNAs in gene-gene interaction network. This figure showed that DE lncRNAs and miRNAs in gene-gene interaction network may involve in these functional biological process via the DE mRNAs they interact with

Possible Homo sapiens genes, matched automatically to the figure's text: PCYT1A, CERNA3, MIR3609, ERVK-9, ERVK-11, ERVK-19, MIR3196, H1-0, H1-1, H1-2, H1-3, H1-4, H1-5, H1-6, H1-7, H1-8, H1-10, H2AB1, H2AJ, H2AZ2, H2AX, MACROH2A1, MACROH2A2, H2AZ1, H2AC1, H2AC6, H2AC7, H2AC12, H2AC14, H2AC21, H2AC20, H2AC25, H2BC1, H2BC3, H2BC5, H2BC9, H2BC11, H2BC12, H2BC13, H2BC14, H2BC15, H2BC17, H2BC18, H2BC19P, H2BC20P, H2BC21, H2BC26, H2BC12L, H2BW2, H2BW1, H3-4, H3-5, H4C7, GCK, KCNA2, MIR6089, RP1, MAPRE2, TMEM184B-AS1, MIR326, MIR378E, MIR4488
